# Thalianol synthase (THAS1, UniProt Q9FI37)

Organism: Arabidopsis thaliana
EC: 5.4.99.31

## Function
Converts oxidosqualene to thalianol.

## Reactions catalysed
(S)-2,3-Epoxysqualene => Thalianol